Moore2023 - Gloeocapsopsis dulcis model  (BioModels MODEL2303050001): Polyketide sugar unit biosynthesis
Organism: Gloeocapsopsis dulcis
4 reactions.
The model assigns no subsystems; reactions are grouped by the KEGG pathway of their KEGG reaction, so a group may be only a fragment of its pathway.

- NADP + dTDP-rhamnose <=> NADPH + H+ + dTDP-4-oxo-L-rhamnose in the cytosol. dTDP-6-deoxy-L-mannose:NADP+ 4-oxidoreductase (EC 1.1.1.133), no gene assigned.
- dTDP-4-oxo-6-deoxy-D-glucose <=> dTDP-4-oxo-L-rhamnose in the cytosol. dTDP-4-dehydro-6-deoxy-D-glucose 3,5-epimerase (EC 5.1.3.13), no gene assigned.
- Glucose-1-phosphate + TTP => PPi + dTDPglucose in the cytosol. dTTP:alpha-D-glucose-1-phosphate thymidylyltransferase (EC 2.7.7.24), no gene assigned.
- dTDPglucose => H2O + dTDP-4-oxo-6-deoxy-D-glucose in the cytosol. dTDPglucose 4,6-hydro-lyase (EC 4.2.1.46), no gene assigned.